# CYP27A1, cytochrome P450, family 27, subfamily A, polypeptide 1 (Macaca mulatta)

Lipid-related gene in the LIPID MAPS Proteome Database (LMP013972). Gene ID 700192. UniProt F7HD06.

Map Location: chromosome:12
Similarity: Belongs to the cytochrome P450 family.
KEGG pathways: Metabolic pathways; PPAR signaling pathway; Primary bile acid biosynthesis
GO function: heme binding (IEA); iron ion binding (IEA); monooxygenase activity (IEA); oxidoreductase activity, acting on paired donors, with incorporation or reduction of molecular oxygen (IEA)
GO component: mitochondrial inner membrane (IEA)
Domains: Cytochrome P450; Cytochrome P450, E-class, group I; Cytochrome P450, conserved site